Organism: Homo sapiens
Source: OmniPath curated transcription factor targets

Targets, with the resources that list them (11):
- ADGRB1 (adhesion G protein-coupled receptor B1): CollecTRI, DoRothEA, ExTRI, ReMap, TRRUST; PMID 21724586
- ALOX5 (arachidonate 5-lipoxygenase): CollecTRI, DoRothEA, PAZAR, SIGNOR, TRRUST; PMID 19781662
- CHD4 (chromodomain helicase DNA binding protein 4): CollecTRI, DoRothEA, ExTRI, HOCOMOCO, SIGNOR, TRRUST; PMID 23071088
- DAPK1 (death associated protein kinase 1): CollecTRI, DoRothEA, TRRUST; PMID 21693597
- GSTP1 (glutathione S-transferase pi 1): CollecTRI, DoRothEA, ExTRI, TRRUST; PMID 11406558, 11960994, 12543808, 19856314
- KLK10 (kallikrein related peptidase 10): CollecTRI, DoRothEA, TRRUST; PMID 21693597
- MSH2 (mutS homolog 2): CollecTRI, DoRothEA, TRRUST; PMID 15526354
- MYOG (myogenin): CollecTRI, DoRothEA, ExTRI, TRRUST; PMID 19661918, 19949307
- NANOG (Nanog homeobox): CollecTRI, DoRothEA, TRRUST; PMID 23255147
- POU5F1 (POU class 5 homeobox 1): CollecTRI, DoRothEA, ExTRI, NTNU.Curated, TRRUST; PMID 17030610, 21608077, 22867868
- TFF1 (trefoil factor 1): PAZAR; PMID 20300195

Transcription factor: MBD2 (methyl-CpG binding domain protein 2)
